Phosphoadenosine phosphosulfate reductase (cysH, PA1756); also called 3'-phosphoadenylylsulfate reductase, PAPS reductase, thioredoxin dependent, PAPS sulfotransferase, PAdoPS reductase

Organism: Pseudomonas aeruginosa PAO1
Location: Cytoplasm
General function: Involved in phosphoadenylyl-sulfate reductase (thioredoxin) activity
Specific function: Reduction of activated sulfate into sulfite

Reactions:
Thioredoxin + Phosphoadenosine phosphosulfate + Thioredoxin disulfide <=> Thioredoxin disulfide + Sulfite + Adenosine 3',5'-diphosphate + Thioredoxin
Phosphoadenosine phosphosulfate + reduced thioredoxin => Sulfite + 2 Hydrogen ion + Adenosine 3',5'-diphosphate + 2 oxidized thioredoxin
Phosphoadenosine phosphosulfate + reduced thioredoxin => Sulfite + oxidized thioredoxin + Hydrogen ion + Adenosine 3',5'-diphosphate

Metabolites:
Adenosine 3',5'-diphosphate; Hydrogen ion; Phosphoadenosine phosphosulfate; Sulfite; Thioredoxin

Gene Ontology:
Function: catalytic activity; oxidoreductase activity; oxidoreductase activity, acting on a sulfur group of donors; oxidoreductase activity, acting on a sulfur group of donors, disulfide as acceptor; phosphoadenylyl-sulfate reductase (thioredoxin) activity
Process: cellular amino acid and derivative metabolic process; cellular amino acid metabolic process; cellular metabolic process; cysteine biosynthetic process; metabolic process; oxidation reduction; sulfate assimilation; sulfate assimilation, phosphoadenylyl sulfate reduction by phosphoadenylyl-sulfate reductase (thioredoxin); sulfur amino acid biosynthetic process; sulfur amino acid metabolic process; sulfur metabolic process